Ligand: SCR‐7952
Type: synthetic organic

Targets:
1. methionine adenosyltransferase 2A [MAT2A] (allosteric modulator, inhibition; pKi 7.8; human; PMID 39309689)
2. methionine adenosyltransferase 2A [MAT2A] (allosteric modulator, inhibition; pIC50 7.7; human; PMID 39309689)